Organism: Streptococcus gordonii str. Challis substr. CH1
Source: RegPrecise 3
Regulator type: RNA regulatory element
Size: 1 genes in 1 operons
Method: comparative genomics reconstruction; positions are relative to the first gene's start codon

Regulated operons:
- serS. Element: TATAATCTAGGAAAC... at -202 (score 73.2). Genes: serS (SGO_1683): Seryl-tRNA synthetase (EC 6.1.1.11).

Regulon: T-box(Ser) regulon
Biological process: Amino acid metabolism
Effector: Ser-tRNA
Regulator family: RF00230
Regulog: T-box(Ser) - Streptococcaceae
